MAPK10 (Homo sapiens): relations recorded in PhosphoSitePlus

MAPK10 controls phosphorylation of APLP2 [PMID 9109675, 11517218, 14970211, 23312004]; APP [PMID 10341243, 10936190, 11146006, 11517218, 14557249, 14970211 and 10 more]; ATN1 [PMID 12812981, 20363803, 21712546, 21983960, 22115753, 22617229 and 4 more]; BID [PMID 25077544, 25326334]; CDKN1A [PMID 12058028, 12730199, 15964852, 16508017, 16964243, 17325029 and 17 more]; MYC [PMID 1651323, 8386367, 10551811, 10706881, 10713166, 10866684 and 119 more]; NFATC1 [PMID 10652349, 24863062]; OSBP2 [PMID 23186163, 23749302, 30925160].
MAPK10 has its phosphorylation controlled by MAP2K4 [PMID 8878481, 9162092, 9362518, 10318845, 10748139, 11062067 and 68 more]; MAP2K7 [PMID 8878481, 9162092, 9362518, 10318845, 10748139, 11062067 and 53 more].
MAPK10 has its state changed by MAP2K4 [PMID 8878481, 9162092, 9362518, 10318845, 10748139, 11062067 and 69 more].